Thermodynamics of the reactions of triose-phosphate isomerase and fructose-bisphosphate aldolase (EC 5.3.1.1 & 5.3.1.1), NIST TECRDB

D-fructose 1,6-bisphosphate(aq) = 2 glycerone phosphate(aq)
  Meyerhof O.; Lohmann K.; Biochem. Z.; 275 430 (1935). Method: calorimetry. Buffer: phosphate.
  - ΔH 58 kJ/mol, T 293.15 K
  - ΔH 64 kJ/mol, T 313.15 K